MLST8 (Homo sapiens): relations recorded in Comparative Toxicogenomics Database
Pathway Commons computed the links between genes from records about chemicals. Many just mean that two genes share a chemical or a treatment in the cited papers.

MLST8 is affected by 1,4-phenylenediamine [PMID 26784575]; Bisphenol B [PMID 34186270]; N-methyl-4-phenylpyridinium [PMID 24810058]; Selenium [PMID 19244175]; all-trans-retinoic acid [PMID 33167477]; aristolochic acid A [PMID 33212167]; benzo[a]pyrene [PMID 30157460]; bisphenol A [PMID 34186270]; cobalt dichloride [PMID 19376846]; copper(II) sulfate [PMID 19549813]; doxorubicin [PMID 29803840]; ivermectin [PMID 32959892]; sirolimus [PMID 19505958]; sunitinib [PMID 31533062]; temozolomide [PMID 31758290]; trichostatin A [PMID 28542535]; valproic acid [PMID 15901671, 19101580, 29154799].
MLST8 is in a complex with MTOR [PMID 12718876, 14681455, 15268862, 15467718, 15718470, 17041623 and 15 more]; RPTOR [PMID 12718876, 14681455, 15268862, 15467718, 15718470, 17041623 and 12 more].